EC 2.7.3.2: creatine kinase (BRENDA) (part 6 of 9)
Reaction: ATP + Creatine = ADP + phosphocreatine

Protein in Mus musculus: studied in [Olson 1982, Ventura-Clapier 1998, Bonz 2002, Zonouzi 2006, Shin 2007, Daosukho 2007, Xie 2008, Streijger 2010, Tylkova 2009, Jeneson 2011, Boeck 2013]; recombinant cytoplasmic isoforms M, B and mitochondrial isoform [Matsushima 2006]; Ckmt1 (P30275), Ckb (Q04447) (Ckmt1 (P30275): U-type creatine kinase; gene Ckmt1; Ckb (Q04447): B-type creatine kinase; gene Ckb) [Schlattner 2016]; Ckb (Q04447) (67 R6/2 mice and 31 wild-type B6CBAFI/J mice, gene Ckb) [Lin 2013]; Ckm (P07310) [Hoshino 2019]; Ckb (Q04447) [Weinsanto 2018]
Natural substrates and products in Mus musculus: ATP + creatine -> ADP + phosphocreatine (overview on physiological roles) [Ventura-Clapier 1998]; ATP + creatine <=> ADP + phosphocreatine [Schlattner 2016, Lin 2013, Boeck 2013, Hoshino 2019, Weinsanto 2018]; ATP + creatine <=> ADP + phosphocreatine (the mitochondrial isozyme MtCK catalyzes the almost complete transphosphorylation of mitochondrial ATP and cytosolic creatine into ADP and phophocreatine. ADP locally generated by MtCK is transferred into the matrix for rephosphorylation and phosphocreatine is released from mitochondria into the cytosol, direct channelling of ATP and ADP between mitochondrial matrix and MtCK via adenine nucleotide transporter) [Schlattner 2016]; membrane proteins VAMP2/3 and JWA are putative BCK interaction partners. At the plasma membrane, BCK interacts with at least two members of the family of cation-coupled chloride transporters (solute carrier family 12): the K+/Cl- cotransporters 2 (KCC2 or SLC12A5) and 3 (KCC3 or SLC12A6), BCK may be required for maximal phosphorylation efficiency [Schlattner 2016]; ADP + phosphocreatine <=> ATP + creatine [Hoshino 2019, Weinsanto 2018]; ATP + creatine -> ADP + phosphocreatine [Hoshino 2019]
Substrates and products in Mus musculus: ATP + creatine -> ADP + creatine phosphate [Olson 1982, Zonouzi 2006, Streijger 2010, Tylkova 2009]; ATP + creatine -> ADP + phosphocreatine [Matsushima 2006]; the enzyme binds to 1,2-dipalmitoyl-sn-glycero-3-phosphate with the highest affinity (dissociation constant: 0.002 mM) [Hoshino 2019]; the enzyme binds to 1,2-dipalmitoyl-snglycero-3-phosphate with the highest affinity (dissociation constant 0.002 mM). The enzyme preferentially interacts with saturated fatty acid- and/or monounsaturated fatty acid-containing phosphatidic acids, but not with polyunsaturated fatty acid-containing phosphatidic acids [Hoshino 2019]
Cofactors in Mus musculus: ATP [Streijger 2010, Tylkova 2009, Schlattner 2016, Lin 2013, Boeck 2013, Hoshino 2019, Weinsanto 2018]; ADP [Schlattner 2016, Lin 2013]
Metals and ions in Mus musculus: Mg2+ (required) [Schlattner 2016, Lin 2013, Boeck 2013]; Mg2+ (30 mM used in assay conditions) [Hoshino 2019]
Inhibitors (-) in Mus musculus: Acrylamide (significantly inactivate screatine kinase and glutathione S-transferase and deplete glutathione. When the dietary constituents, tea polyphenols, resveratrol, and diallyl trisulfide are cotreated with acrylamide, all of them can effectively recover the activities of creatine kinase) [Xie 2008]; 4-hydroxymercuribenzoic acid (complete inhibition at 0.01 mM) [Boeck 2013]; morphine (0.00001-0.1 mM morphine significantly reduces recombinant enzymatic activity (27% inhibition at 0.001 mM, 80% inhibition at more than 0.05 mM); 27% inhibition at 0.001 m, 80% inhibition at more than 0.05 mM) [Weinsanto 2018]
KM in Mus musculus: 0.31 mM for ATP (mitochondrial isoform, 25°C) [Matsushima 2006]; 0.35 mM for Creatine (mitochondrial isoform, 25°C) [Matsushima 2006]; 0.65 mM for ATP (cytoplasmic isoform B, 25°C) [Matsushima 2006]; 0.75 mM for ATP (cytoplasmic isoform M, 25°C) [Matsushima 2006]; 1.5 mM for Creatine (cytoplasmic isoform B, 25°C) [Matsushima 2006]; 4.7 mM for Creatine (cytoplasmic isoform M, 25°C) [Matsushima 2006]; 3.26 mM for Creatine (enzyme from embryonic stem cell-derived cardiomyocytes, pH 6.5, 37°C) [Zonouzi 2006]; 5.67 mM for Creatine (enzyme from neonatal cardiomyocytes, pH 6.5, 37°C) [Zonouzi 2006]
kcat in Mus musculus: comparison of kinetic constants with enzymes from Danio rerio, Lampetra japonica, Neanthes diversicolor, Dendronephthya gigantea [Matsushima 2006]; 4.5 s-1 for Creatine (mitochondrial isoform, 25°C) [Matsushima 2006]; 13.1 s-1 for Creatine (cytoplasmic isoform B, 25°C) [Matsushima 2006]; 16.3 s-1 for Creatine (cytoplasmic isoform M, 25°C) [Matsushima 2006]
Specific activity in Mus musculus: 43.48 µmol/min/mg (enzyme from embryonic stem cell-derived cardiomyocytes, pH 6.5, 37°C) [Zonouzi 2006]; 50.25 µmol/min/mg (enzyme from neonatal cardiomyocytes, pH 6.5, 37°C) [Zonouzi 2006]
Function in Mus musculus: malfunction (complete brain-type creatine kinase deficiency in mice blocks seizure activity and affects intracellular calcium kinetics) [Streijger 2010]; malfunction (absence of creatine kinase in muscle cells leads to morphological and functional adaptations towards preservation of muscle contractile abilities) [Tylkova 2009]; malfunction (oxygen consumption dynamics during electrical stimulation in superfused fast-twitch hindlimb muscles isolated from wild-type and transgenic mice deficient in the myoplasmic and mitochondrial creatine isoforms (MiM CK-/-), respectively. Transgenic mice deficient in the mitochondrial creatinine isoforms (MiM CK-/-) show muscle oxygen consumption activation kinetics 30% faster than wild-type. MiM CK-/- muscle oxygen consumption deactivation kinetics are 380% faster than wild-type) [Jeneson 2011]; malfunction (knockout mice that lack the brain CK isoforms, i.e. BCK and/or ubiquitous MtCK, uMtCK, show defects in spatial memory acquisition and behavior, development of the hippocampus, correct functioning of hair bundle cells in the auditory system, and energy distribution within photoreceptor cells, transgenic models of creatine deficiency, overview) [Schlattner 2016]; metabolism (co-localization and functional coupling of creatine kinase isoforms with ATP-producing and ATP-consuming reactions, a non-equilibrium state of the creatine kinase reaction, and restricted intracellular diffusion of adenine nucleotides support the concept of a cellular CK/PCr phosphoryl transfer network. The reactions catalyzed by different isoforms of compartmentalized creatine kinase, organized in intracellular energetic units tend to maintain the intracellular metabolic stability) [Schlattner 2016]; metabolism (importance of functional coupling between MtCK, ANT and respiration/ATP synthesis provided by the close co-localization of MtCK and ANT in proteolipid complexes. Co-localization and functional coupling of creatine kinase isoforms with ATP-producing and ATP-consuming reactions, a non-equilibrium state of the creatine kinase reaction, and restricted intracellular diffusion of adenine nucleotides support the concept of a cellular CK/PCr phosphoryl transfer network. The reactions catalyzed by different isoforms of compartmentalized creatine kinase, organized in intracellular energetic units tend to maintain the intracellular metabolic stability) [Schlattner 2016]; phosphocreatine is an alternative energy carrier that compared to ATP is metabolically inert (except for the creatine kinase reaction), much smaller in molecular size and less charged over the physiological pH range, and is thus significantly more diffusible than ATP [Schlattner 2016]
Function in Mus musculus: physiological function (creatine kinase is a key player in maintaining cellular energy homeostasis using creatine for reversible phosphoryl transfer between ATP and phosphocreatine. The cellular energy sensor AMP-activated protein kinase (AMPK) is able to phosphorylate brain-type cratine kinase at serine 6 to trigger BCK localization at the endoplasmic reticulum, in close vicinity of the highly energy-demanding Ca2+ ATPase pump. Membrane localization of BCK seems to be an important and regulated feature for the fueling of membrane-located, ATP-dependent processes, stressing again the importance of local rather than global ATP concentrations. Creatine kinase microcompartments play a role in the energy metabolism. At the cellular level, creatine kinase acts mainly via two different mechanisms. Firstly, the enzyme enables the building-up of a global cellular energy buffer in the form of a large phosphocreatine pool that can be used to regenerate ATP during a temporal mismatch between ATP generation and consumption. Secondly, cytosolic and mitochondrial isozymes, together with highly concentrated and diffusible phosphocreatine, facilitate the so-called CK/PCr shuttle to correct for a spatial mismatch between ATP generation and -consumption within a cell. The CK/PCr shuttle is particularly important for large and polar cells with high and/or fluctuating energy demands such as skeletal and heart muscle cells, or many cell types in the brain, but may occur in any cell type expressing creatine kinase. BCK may fuel the endoplasmic reticulum Ca2+ ATPase pump. In retina photoreceptor cells, BCK may play an equally important role, but rather in synaptic transmission at the synaptic terminal or for cGMP resynthesis in the rod outer segments. In astrocytes and fibroblasts, BCK in peripheral cellular structures facilitates actin-driven cell spreading and migration) [Schlattner 2016]; physiological function (creatine kinase is a key player in maintaining cellular energy homeostasis using creatine for reversible phosphoryl transfer between ATP and phosphocreatine. The cellular energy sensor AMP-activated protein kinase (AMPK) is able to phosphorylate brain-type cratine kinase at serine 6 to trigger BCK localization at the endoplasmic reticulum, in close vicinity of the highly energy-demanding Ca2+ ATPase pump. Membrane localization of BCK seems to be an important and regulated feature for the fueling of membrane-located, ATP-dependent processes, stressing again the importance of local rather than global ATP concentrations. Creatine kinase microcompartments play a role in the energy metabolism. At the cellular level, creatine kinase acts mainly via two different mechanisms. Firstly, the enzyme enables the building-up of a global cellular energy buffer in the form of a large phosphocreatine pool that can be used to regenerate ATP during a temporal mismatch between ATP generation and consumption. Secondly, cytosolic and mitochondrial isozymes, together with highly concentrated and diffusible phosphocreatine, facilitate the so-called CK/PCr shuttle to correct for a spatial mismatch between ATP generation and -consumption within a cell. The CK/PCr shuttle is particularly important for large and polar cells with high and/or fluctuating energy demands such as skeletal and heart muscle cells, or many cell types in the brain, but may occur in any cell type expressing creatine kinase. The role of MtCK within the mitochondrial interactosome is to separate energy fluxes from the intracellular energy signals and to amplify these signals due to the intramitochondrial recycling of ADP) [Schlattner 2016]
Function in Mus musculus: malfunction (downregulation of brain-type creatine kinase in brain of a Huntington's disease mouse model. Huntington's disease is a hereditary neurodegenerative disorder caused by a CAG repeat expansion in the huntingtin (HTT) gene. Mutant HTT (mHTT) suppresses the activity of the CKB gene promoter, which contributes to the lowered CKB expression in Huntington's disease. Exogenous expression of wild-type CKB, but not a dominant negative CKB mutant, rescues the ATP depletion, aggregate formation, impaired proteasome activity, and shortened neurites induced by mHTT. Negative regulation of isozyme CKB by mHTT is a key event in the pathogenesis of Huntington's disease and contributes to the neuronal dysfunction associated with Huntington's disease) [Lin 2013]; physiological function (brain-type creatine kinase is an enzyme involved in energy homeostasis via the phosphocreatine-creatine kinase system, the CK system plays a critical role in energy homeostasis and ATP distribution. Creatine kinase activity is critical for the beneficial effects of isozyme CKB of enhancing proteasome activity and reducing aggregate formation) [Lin 2013]; malfunction (24 h after trauma brain injury (TBI) of mice preconditioned with N-methyl-D-aspartate, creatine kinase activity is augmented in the cerebral cortex. Eventhough N-methyl-D-aspartate preconditioning and TBI have similar effects on the enzyme activity, each manages its response via opposite mechanisms because the protective effects of preconditioning are unambiguous) [Boeck 2013]; physiological function (creatine kinase catalyzes the reversible transfer of the phosphoryl group from phosphocreatine to ADP, regenerating ATP, and it is a major enzyme of higher eukaryotes that manages high, fluctuating energy demands to maintain cellular energy homeostasis and guarantee stable, locally buffered ATP/ADP ratios) [Boeck 2013]; metabolism (the enzyme preferentially interacts with saturated fatty acid- and/or monounsaturated fatty acid-containing phosphatidic acids, but not with polyunsaturated fatty acid-containing phosphatidic acids. Notably, the enzyme exclusively interacts with phosphatidic acid, whereas the protein does not bind to other lipids such as diacylglycerol, phosphatidylserine, phosphatidylglycerol, phosphatidylinositol, phosphatidylinositol (3,4,5)-triphosphate and cardiolipin) [Hoshino 2019]
Expression in Mus musculus: down-regulated (mutant mHTT (109Q) significantly suppresses the activity of the promoter of the CKB gene, which contributes to the lowered CKB expression in Huntington's disease. Exogenous expression of wild-type CKB, but not a dominant negative CKB mutant, rescues the phenotype) [Lin 2013]
Localisation in Mus musculus: cytoplasm [Olson 1982]; overview [Ventura-Clapier 1998]; cytoplasm (isoforms M, B) [Matsushima 2006]; mitochondrion [Matsushima 2006, Tylkova 2009, Boeck 2013]; cytosol [Streijger 2010, Tylkova 2009, Lin 2013]; cytoskeleton (recruitment of BCK to submembrane domains, formation of dynamic actin-based protrusions) [Schlattner 2016]; cytosol (cytosolic brain-type creatine kinase) [Schlattner 2016]; endoplasmic reticulum [Schlattner 2016]; membrane [Schlattner 2016]; membrane (association of brain-type creatine kinase with membrane structures such as synaptic vesicles and mitochondria, involving hydrophobic and electrostatic interactions, respectively. Membrane localization of BCK seems to be an important and regulated feature for the fueling of membrane-located, ATP-dependent processes, stressing again the importance of local rather than global ATP concentrations. Recruitment of BCK to submembrane domains also supports formation of dynamic actin-based protrusions) [Schlattner 2016]; mitochondrial inner membrane [Schlattner 2016]; mitochondrial outer membrane [Schlattner 2016]; mitochondrion (association with by brain-type creatine kinase) [Schlattner 2016]; mitochondrion (octameric MtCK is situated in the mitochondrial intermembrane space, binding simultaneously to both mitochondrial inner and outer membranes, as well as in the cristae space bound to inner membrane) [Schlattner 2016]; the BCK isoform is mostly soluble but partially associates with cellular structures, subcellular localizations and cellular interaction partners of BCK, overview [Schlattner 2016]; the mitochondrial enzyme participates in large complexes that include the voltage-dependent anion channel in the mitochondrial outer membrane as well as cardiolipin and adenine nucleotide transporter in the mitochondrial inner membrane, localization and complex formation of MtCK, overview [Schlattner 2016]; nucleus [Schlattner 2016]; plasma membrane [Schlattner 2016]; synaptic vesicle (association with by brain-type creatine kinase) [Schlattner 2016]
Source tissue in Mus musculus: cardiac myocyte (embryonic stem cell- and neonatal-derived cardiomyocytes) [Zonouzi 2006]; embryonic stem cell (embryonic stem cell-derived cardiomyocytes) [Zonouzi 2006]; hair (creatine kinase circuit is essential for high-sensitivity hearing) [Shin 2007]; blood serum (phenylbutyrate greatly decreases the adriamycin-associated elevations of serum lactate dehydrogenase and creatine kinase activities, two nonspecific widely used cardiac injury markers) [Daosukho 2007]; brain [Streijger 2010, Lin 2013, Boeck 2013, Weinsanto 2018]; dentate gyrus [Streijger 2010]; cardiomyocyte [Tylkova 2009]; skeletal muscle [Tylkova 2009, Hoshino 2019]; astrocyte [Schlattner 2016, Weinsanto 2018]; brain (cytosolic brain-type cratine kinase) [Schlattner 2016]; brain (cytosolic brain-type creatine kinase, the CK energy buffering and shuttle system seems to operate in many brain cells, in particular in the polarized large cells like neurons or hair bundle and photoreceptor cells in the sensory organs) [Schlattner 2016]; fibroblast [Schlattner 2016]; in a given cell type, at least one dimeric cytosolic isoform is always co-expressed with a predominantly octameric mitochondrial isoform (MtCK), generally cytosolic muscle-type CK (MCK) with sarcomeric MtCK (sMtCK), or cytosolic brain-type CK (BCK) with ubiquitous MtCK [Schlattner 2016]; myotube (in cultured mouse myotubes, BCK localizes near the endings of the cells, interaction with skeletal and cardiac alpha-actin) [Schlattner 2016]; photoreceptor cell [Schlattner 2016]; retina [Schlattner 2016]; stomach (parietal cells of the stomach, BCK is co-localizing with and fueling the gastric H+/K+-ATPase pump at the apical membrane and the membranes of the tubulovesicular system) [Schlattner 2016]; neuron (primary cortical neurons from mutant R6/2 mice and wild-type B6CBAFI/J mice) [Lin 2013]; striatum [Lin 2013]; cerebellum [Boeck 2013]; cerebral cortex [Boeck 2013]; neuron [Weinsanto 2018]; oligodendrocyte [Weinsanto 2018]
Post-translational modification in Mus musculus: phosphoprotein (the cellular energy sensor AMP-activated protein kinase (AMPK) is able to phosphorylate brain-type cratine kinase at Ser6 to trigger the enzyme's localization at the endoplasmic reticulum, in close vicinity of the highly energy-demanding Ca2+ ATPase pump) [Schlattner 2016]
Variants in Mus musculus: transgenic mice lacking mitochondrial enzyme or both mitochondrial and cytoplasmic enzyme [Bonz 2002]; enzyme knockout results in loss of hearing [Shin 2007]
Subunits in Mus musculus: dimer (2 * 50000, SDS-PAGE) [Olson 1982]; overview on isoforms [Ventura-Clapier 1998]; dimer (cytosolic isozyme) [Schlattner 2016]; octamer (mitochondrial isozyme) [Schlattner 2016]; x * 44000, His6-tagged enzyme, SDS-PAGE [Hoshino 2019]; x * 43000, His6-tagged enzyme, SDS-PAGE [Hoshino 2019]; x * 43264, calculated from amino acid sequence [Hoshino 2019]; homodimer (2 * 42000, SDS-PAGE) [Weinsanto 2018]
Molecular weight in Mus musculus: 50000 Da (2 * 50000, SDS-PAGE) [Olson 1982]; 100000 Da (gel filtration) [Olson 1982]; 84000 Da (gel filtration) [Weinsanto 2018]
pH optimum in Mus musculus: 6.5 (enzyme from neonatal cardiomyocytes) [Zonouzi 2006]; 7 (enzyme from embryonic stem cell-derived cardiomyocytes) [Zonouzi 2006]; 7.5 (assay at, reverse reaction direction) [Boeck 2013]
Temperature optimum in Mus musculus: 45 °C (both for enzyme from embryonic stem cell-derived cardiomyocytes and from neonatal cardiomyocytes) [Zonouzi 2006]; 37 °C (assay at, reverse reaction direction) [Boeck 2013]
Cloning in Mus musculus: gene Ckb, real-time quantitative reverse-transcription enzyme expression analysis. Compared to Neuro-2a cells expressing a control construct, expression of mHTT (109Q) significantly inhibits CKB promoter activity [Lin 2013]; expressed in Escherichia coli Rosetta 2 (DE3) cells [Hoshino 2019]; expressed in Escherichia coli BL21(DE3) cells [Weinsanto 2018]
Purification in Mus musculus: Ni-Hitrap column chromatography [Weinsanto 2018]
Application in Mus musculus: medicine (transgenic mice lacking mitochondrial enzyme or both mitochondrial and cytoplasmic enzyme, myocardial energy-recruiting mechanims) [Bonz 2002]
Names used in Mus musculus: brain-type creatine kinase [Streijger 2010, Lin 2013]; CK-B [Streijger 2010, Weinsanto 2018]; MM-CK (muscle form of creatine kinase) [Tylkova 2009]; creatine kinase [Jeneson 2011]; B-type creatine kinase [Schlattner 2016]; BCK [Schlattner 2016]; brain-type CK [Schlattner 2016]; mitochondrial creatine kinase [Schlattner 2016]; MtCK [Schlattner 2016]; ubiquitous MtCK [Schlattner 2016]; uMtCK [Schlattner 2016]; ckb [Lin 2013]; adenosine-5'-triphosphate: creatine phosphotransferase [Boeck 2013]; CKM [Hoshino 2019]; creatine kinase muscle type [Hoshino 2019]; creatine kinase B [Weinsanto 2018]

Protein in Bos taurus: studied in [Wyss 1992, Gilliland 1983, Blum 1983, Hall 1979, Herasymowych 1978, Lipskaya 2001, Belousova 2004]; two isoforms, interconversion by reversible oxidation of protein sulfhydryl groups [Hall 1977]; calf [Keutel 1972]; 4 isozymes encoded by 4 different genes: 2 cytosolic isozymes, a muscle-type MM-CK and a brain-type BB-CK or a heterodimer MB-CK, and 2 mitochondrial isozymes, a ubiquitous MiU-CK and a sarcomeric MiS-CK [McLeish 2005]
Reaction and mechanism in Bos taurus: ATP + creatine = ADP + phosphocreatine (mitochondrial enzymes, mechanism, overview) [Wyss 1992]; ATP + creatine = ADP + phosphocreatine (catalytic cysteine, the enzyme follows a random or an ordered bimolecular mechanism dependent on pH, direct phosphoryl transfer, no phosphorylated intermediate, overview) [McLeish 2005]
Natural substrates and products in Bos taurus: ATP + creatine <=> ADP + phosphocreatine (physiological roles: 1. buffering of ADP/ATP ratio, 2. transport of high-energy phosphates from sites of ATP production to sites of ATP consumption) [Wyss 1992]; ATP + creatine -> ADP + phosphocreatine [Belousova 2004]; ATP + creatine <=> ADP + phosphocreatine (key enzyme in energy homeostasis) [McLeish 2005]; probable enzyme evolution, overview [McLeish 2005]
Substrates and products in Bos taurus: ATP + creatine <=> ADP + creatine phosphate [Wyss 1992]; ATP + creatine -> ADP + creatine phosphate [Gilliland 1983, Herasymowych 1978, Hall 1977, Keutel 1972]; ATP + creatine <=> ADP + creatine phosphate (ATP required as MgATP2-) [Blum 1983, Hall 1979]; ADP + phosphocreatine <=> ATP + creatine [Hall 1979, Lipskaya 2001]; ATP + creatine <=> ADP + phosphocreatine [Hall 1979, Lipskaya 2001, McLeish 2005]; substrate binding structure, reaction equilibrium is highly influenced by pH and Mg2+ concentration, substrate specificity of isozymes [McLeish 2005]
Cofactors in Bos taurus: ATP [Belousova 2004, McLeish 2005]; ADP [McLeish 2005]
Metals and ions in Bos taurus: Mg2+ (required as MgATP) [Blum 1983, Hall 1979]; K+ [Belousova 2004]; Mg2+ (MgATP2- or MgADP- protect the enzyme from inactivation by 4-hydroxy-3-nitrophenylglyoxal or 2,3-butadiene) [Belousova 2004]; Mg2+ [McLeish 2005]
Inhibitors (-) in Bos taurus: 2,3-butadiene (complete inhibition, MgATP2- or MgADP- protect the enzyme from inactivation) [Belousova 2004]; 4-hydroxy-3-nitrophenylglyoxal (complete inactivation, modification of 2 arginine residues per enzyme subunit, inhibition kinetics at pH 8.7, MgATP2- or MgADP- protect the enzyme from inactivation) [Belousova 2004]; formate (mimics the phosphoryl group in the transition state) [McLeish 2005]; iodoacetamide (substrates can protect against alkylation) [McLeish 2005]; nitrate (mimics the phosphoryl group in the transition state) [McLeish 2005]; nitrite (mimics the phosphoryl group in the transition state) [McLeish 2005]
Ki in Bos taurus: inhibition kinetics with 4-hydroxy-3-nitrophenylglyoxal, overview [Belousova 2004]
KM in Bos taurus: overview [Wyss 1992]; 0.015 mM for ADP (30°C) [Hall 1979]; 0.015 mM for ADP (ADP in form of MgADP-) [Hall 1979]; 0.056 mM for ATP (30°C) [Hall 1979]; 0.056 mM for ATP (ATP in form of MgATP2-) [Hall 1979]; 0.31 mM for creatine phosphate (30°C) [Hall 1979]; 4.5 mM for Creatine (30°C) [Hall 1979]; 0.047 mM for ADP [Herasymowych 1978]; 1.9-2.2 mM for creatine phosphate [Herasymowych 1978]; 0.017 mM for ADP (pH 7.4, dimeric form) [Lipskaya 2001]; 0.017 mM for ADP (ADP in form of MgADP-) [Lipskaya 2001]; 0.042 mM for ATP (pH 7.4, dimeric form) [Lipskaya 2001]; 0.042 mM for ATP (ATP in form of MgATP2-) [Lipskaya 2001]; 0.043 mM for ADP (pH 7.4, octameric form) [Lipskaya 2001]; 0.043 mM for ADP (ADP in form of MgADP-) [Lipskaya 2001]; 0.082 mM for ATP (pH 7.4, octameric form) [Lipskaya 2001]; 0.082 mM for ATP (ATP in form of MgATP2-) [Lipskaya 2001]; 0.23 mM for creatine phosphate (pH 7.4, dimeric form) [Lipskaya 2001]; 0.68 mM for creatine phosphate (pH 7.4, octameric form) [Lipskaya 2001]; 3.4 mM for Creatine (pH 7.4, dimeric form) [Lipskaya 2001]; 8.1 mM for Creatine (pH 7.4, octameric form) [Lipskaya 2001]; kinetics, negative cooperativity [Belousova 2004]; kinetics, the enzyme shows negative cooperativity and nonidentical active sites [McLeish 2005]
Localisation in Bos taurus: cytoplasm [Wyss 1992, Gilliland 1983]; mitochondrion (accumulated in contact sites between inner and outer mitochondrial membrane) [Wyss 1992]; soluble [Wyss 1992]; mitochondrion [Blum 1983, Hall 1979, Hall 1977, Belousova 2004, McLeish 2005]; mitochondrion (overview on intramitochondrial localization) [Lipskaya 2001]; cytosol [McLeish 2005]
Source tissue in Bos taurus: aorta [Wyss 1992]; brain [Wyss 1992]; heart [Wyss 1992, Gilliland 1983, Blum 1983, Hall 1979, Herasymowych 1978, Hall 1977, Lipskaya 2001, Belousova 2004]; intestine [Wyss 1992]; liver [Wyss 1992]; overview tissue distribution of mitochondrial enzyme [Wyss 1992]; muscle (skeletal) [Wyss 1992, Keutel 1972]; placenta [Wyss 1992]; retina [Wyss 1992]; spermatozoon [Wyss 1992]; muscle [Lipskaya 2001]; skeletal muscle [McLeish 2005]
Subunits in Bos taurus: dimer [Blum 1983]; dimer (2 * 35000, SDS-PAGE) [Hall 1979]; dimer (2 * 40000, SDS-PAGE) [Herasymowych 1978]; dimer (2 * 40000-44000, mature cytosolic isozymes) [McLeish 2005]; octamer (8 * 40000-44000, mature mitochondrial isozymes, can dissociate to dimers dependent on conditions) [McLeish 2005]
Molecular weight in Bos taurus: overview [Wyss 1992]; 35000 Da (2 * 35000, SDS-PAGE) [Hall 1979]; 64000 Da (gel filtration) [Hall 1979]; 40000 Da (2 * 40000, SDS-PAGE) [Herasymowych 1978]; 80000 Da (low speed sedimentation equilibrium centrifugation) [Herasymowych 1978]; 78500-85100 Da (cytosolic muscle isozyme) [McLeish 2005]
pH optimum in Bos taurus: 6-7 (synthesis of ATP) [Wyss 1992]; 7.5-9 (synthesis of phosphocreatine) [Wyss 1992]; 8.7 (synthesis of phosphocreatine) [Blum 1983]; 6-6.5 (synthesis of MgATP2-) [Hall 1979]; 8 (synthesis of phosphocreatine) [Hall 1979]; 7.4 (assay at) [Belousova 2004]
Temperature optimum in Bos taurus: 30 °C (assay at) [Belousova 2004]
pI in Bos taurus: mitochondrial enzymes, overview [Wyss 1992]; the mitochondrial isozymes, a ubiquitous MiU-CK and a sarcomeric MiS-CK differ in their pI and ar therefore also termed the acidic and basic isozymes [McLeish 2005]
pH stability in Bos taurus: comparison of various enzymes of various sources [Keutel 1972]; 6-8 (calf brain enzyme stable, stability can be extended to pH 5.5-9 by addition of 0.01 M 2-mercaptoethanol) [Keutel 1972]
Thermal stability in Bos taurus: comparison of various enzymes of various sources [Keutel 1972]; 35 °C (calf brain: 0.01 M 2-mercaptoethanol enhances stability in pH-range 6-8) [Keutel 1972]
Stability in Bos taurus: 2-mercaptoethanol enhances pH-stability [Keutel 1972]
Storage in Bos taurus: 4°C, 20 mM sodium phosphate buffer, pH 8.0, 10% loss of activity in 2 weeks, faster inactivation in presence of dithiothreitol [Hall 1979]
Crystal structure in Bos taurus: overview: electron microscopy, X-ray crystallography [Wyss 1992]; isozyme MM-CK [Gilliland 1983]; crystal structure analysis of muscle cytosolic isozyme [McLeish 2005]
Purification in Bos taurus: overview [Wyss 1992]; 2 interconvertible forms of enzyme formed by reversible oxidation of sulfhydryl groups [Hall 1977]; preparation of catalytically active hybrids of brain and muscle enzymes [Keutel 1972]
Application in Bos taurus: medicine (possible roles in pathology) [Wyss 1992]
Names used in Bos taurus: mit-CK [Belousova 2004]; ATP-creatine transphosphorylase [McLeish 2005]; the enzyme is a member of the phosphagen (guanidino) kinase family [McLeish 2005]

References:
[Wyss 1992] Wyss, M.; Smeitink, J.; Wevers, R.A.; Wallimann, T. Mitochondrial creatine kinase: a key enzyme of aerobic energy metabolism (1992), Biochim. Biophys. Acta, 1102, 119-166.
[Gilliland 1983] Gilliland, G.L.; Sjollin, L.; Olsson, G. Crystallization and preliminary X-ray diffraction data of two crystal forms of bovine heart creatine kinase (1983), J. Mol. Biol., 170, 791-793.
[Blum 1983] Blum, H.E.; Deus, B.; Gerok, W. Mitochondrial creatine kinase from human heart muscle: purification and characterization of the crystallized isoenzyme (1983), J. Biochem., 94, 1247-1257.
[Olson 1982] Olson, E.N.; Lathrop, B.K.; Glaser, L. Purification and cell-free translation of a unique high molecular weight form of the brain isozyme of creatine phosphokinase from mouse (1982), Biochem. Biophys. Res. Commun., 108, 715-723.
[Hall 1979] Hall, N.; Addis, P.; DeLuca, M. Mitochondrial creatine kinase. Physical and kinetic properties of the purified enzyme from beef heart (1979), Biochemistry, 18, 1745-1751.
[Herasymowych 1978] Herasymowych, O.S.; Mani, R.S.; Kay, C.M. Isolation, purification and characterization of creatine kinase from bovine cardiac muscle (1978), Biochim. Biophys. Acta, 534, 38-47.
[Hall 1977] Hall, N.; Addis, P.; DeLuca, M. Purification of mitochondrial creatine kinase: two interconvertible forms of the active enzyme (1977), Biochem. Biophys. Res. Commun., 76, 950-956.
[Keutel 1972] Keutel, H.J.; Okabe, K.; Jacobs, H.K.; Ziter, F.; Maland, L.; Kuby, S.A. Studies on adenosine triphosphate transphosphorylases. XI. Isolation of the crystalline adenosine triphosphate-creatine transphosphorylases from the muscle and brain of man, calf, and rabbit; and a preparation of their enzymatically active hybrids (1972), Arch. Biochem. Biophys., 150, 648-678.
[Ventura-Clapier 1998] Ventura-Clapier, R.; Kuznetsov, A.; Veksler, V.; Boehm, E.; Anflous, K. Functional coupling of creatine kinases in muscles: species and tissue specificity (1998), Mol. Cell. Biochem., 184, 231-247.
[Bonz 2002] Bonz, A.W.; Kniesch, S.; Hofmann, U.; Kullmer, S.; Bauer, L.; Wagner, H.; Ertl, G.; Spindler, M. Functional properties and [Ca(2+)](i) metabolism of creatine kinase--KO mice myocardium (2002), Biochem. Biophys. Res. Commun., 298, 163-168.
[Lipskaya 2001] Lipskaya, T.Y. Mitochondrial creatine kinase: properties and function (2001), Biochemistry, 66, 1098-1111.
[Belousova 2004] Belousova, L.V.; Muizhnek, E.L. Kinetics of chemical modification of arginine residues in mitochondrial creatine kinase from bovine heart: evidence for negative cooperativity (2004), Biochemistry, 69, 455-461.
[McLeish 2005] McLeish, M.; Kenyon, G. Relating structure to mechanism in creatine kinase (2005), Crit. Rev. Biochem. Mol. Biol., 40, 1-20.
[Matsushima 2006] Matsushima, K.; Uda, K.; Ishida, K.; Kokufuta, C.; Iwasaki, N.; Suzuki, T. Comparison of kinetic constants of creatine kinase isoforms (2006), Int. J. Biol. Macromol., 38, 83-88.
[Zonouzi 2006] Zonouzi, R.; Ashtiani, S.K.; Hosseinkhani, S.; Baharvand, H. Kinetic properties of extracted lactate dehydrogenase and creatine kinase from mouse embryonic stem cell- and neonatal-derived cardiomyocytes (2006), J. Biochem. Mol. Biol., 39, 426-431.
[Shin 2007] Shin, J.B.; Streijger, F.; Beynon, A.; Peters, T.; Gadzala, L.; McMillen, D.; Bystrom, C.; Van der Zee, C.E.; Wallimann, T.; Gillespie, P.G. Hair bundles are specialized for ATP delivery via creatine kinase (2007), Neuron, 53, 371-386.
[Daosukho 2007] Daosukho, C.; Chen, Y.; Noel, T.; Sompol, P.; Nithipongvanitch, R.; Velez, J.M.; Oberley, T.D.; St Clair, D.K. Phenylbutyrate, a histone deacetylase inhibitor, protects against Adriamycin-induced cardiac injury (2007), Free Radic. Biol. Med., 42, 1818-1825.
[Xie 2008] Xie, Q.; Liu, Y.; Sun, H.; Liu, Y.; Ding, X.; Fu, D.; Liu, K.; Du, X.; Jia, G. Inhibition of acrylamide toxicity in mice by three dietary constituents (2008), J. Agric. Food Chem., 56, 6054-6060.
[Streijger 2010] Streijger, F.; Scheenen, W.J.; van Luijtelaar, G.; Oerlemans, F.; Wieringa, B.; Van der Zee, C.E. Complete brain-type creatine kinase deficiency in mice blocks seizure activity and affects intracellular calcium kinetics (2010), Epilepsia, 51, 79-88.
[Tylkova 2009] Tylkova, L. Architectural and functional remodeling of cardiac and skeletal muscle cells in mice lacking specific isoenzymes of creatine kinase (2009), Gen. Physiol. Biophys., 28, 219-224.
[Jeneson 2011] Jeneson, J.; Veld, F.; Schmitz, J.; Meyer, R.; Hilbers, P.; Nicolay, K. Similar mitochondrial activation kinetics in wild-type and creatine kinase-deficient fast-twitch muscle indicate significant Pi control of respiration (2011), Am. J. Physiol. Regul. Integr. Comp. Physiol., 300, 1316-1325.
[Schlattner 2016] Schlattner, U.; Klaus, A.; Ramirez Rios, S.; Guzun, R.; Kay, L.; Tokarska-Schlattner, M. Cellular compartmentation of energy metabolism: creatine kinase microcompartments and recruitment of B-type creatine kinase to specific subcellular sites (2016), Amino Acids, 48, 1751-1774.
[Lin 2013] Lin, Y.S.; Cheng, T.H.; Chang, C.P.; Chen, H.M.; Chern, Y. Enhancement of brain-type creatine kinase activity ameliorates neuronal deficits in Huntingtons disease (2013), Biochim. Biophys. Acta, 1832, 742-753.
[Boeck 2013] Boeck, C.R.; Carbonera, L.S.; Milioli, M.E.; Constantino, L.C.; Garcez, M.L.; Rezin, G.T.; Scaini, G.; Streck, E.L. Mitochondrial respiratory chain and creatine kinase activities following trauma brain injury in brain of mice preconditioned with N-methyl-D-aspartate (2013), Mol. Cell. Biochem., 384, 129-137.
[Hoshino 2019] Hoshino, F.; Murakami, C.; Sakai, H.; Satoh, M.; Sakane, F. Creatine kinase muscle type specifically interacts with saturated fatty acid- and/or monounsaturated fatty acid-containing phosphatidic acids (2019), Biochem. Biophys. Res. Commun., 513, 1035-1040 .
[Weinsanto 2018] Weinsanto, I.; Mouheiche, J.; Laux-Biehlmann, A.; Delalande, F.; Marquette, A.; Chavant, V.; Gabel, F.; Cianferani, S.; Charlet, A.; Parat, M.O.; Goumon, Y. Morphine binds creatine kinase B and inhibits its activity (2018), Front. Cell. Neurosci., 12, 464 .